hydrogen-sulfide:NADP+ oxidoreductase
KEGG reaction R00858

## Equation
Hydrogen sulfide + 3 NADP+ + 3 H2O <=> Sulfite + 3 NADPH + 3 H+

## Compounds
H2O (C00001, H2O)
NADPH (C00005, C21H30N7O17P3)
NADP+ (C00006, C21H29N7O17P3)
H+ (C00080, H)
Sulfite (C00094, H2SO3)
Hydrogen sulfide (C00283, H2S)

## Substrate-product pairs
NADPH / NADP+ (RC00001)
Sulfite / Hydrogen sulfide (RC00065)

## Pathways
Sulfur metabolism (map00920)
Metabolic pathways (map01100)
Microbial metabolism in diverse environments (map01120)
Sulfur cycle (map01320)

## Modules
Assimilatory sulfate reduction, sulfate => H2S (M00176)

## Enzymes
assimilatory sulfite reductase (NADPH) (EC 1.8.1.2)

## Orthologs
sulfite reductase (NADPH) flavoprotein alpha-component (cysJ, K00380): budding yeast MET10; E. coli cysJ
sulfite reductase (NADPH) hemoprotein beta-component (cysI, K00381): budding yeast MET5; E. coli cysI
anaerobic sulfite reductase subunit C (asrC, K00385)
anaerobic sulfite reductase subunit A (asrA, K16950)
anaerobic sulfite reductase subunit B (asrB, K16951)

## Cross-references
RHEA: 13804
